EC 5.3.99.10: thiazole tautomerase (BRENDA)
MetaCyc pathways: thiazole component of thiamine diphosphate biosynthesis II

Protein:
- gene tenI; Bacillus subtilis [Hazra 2011]

Reaction and mechanism:
- 2-[(2R,5Z)-2-carboxy-4-methylthiazol-5(2H)-ylidene]ethyl phosphate = 2-(2-carboxy-4-methylthiazol-5-yl)ethyl phosphate (reaction mechanism, overview); Bacillus subtilis [Hazra 2011]

Natural substrates and products:
- 2-[(2R,5Z)-2-carboxy-4-methylthiazol-5(2H)-ylidene]ethyl phosphate => 2-(2-carboxy-4-methylthiazol-5-yl)ethyl phosphate; Bacillus subtilis [Hazra 2011]

Substrates and products:
- 2-[(2R,5Z)-2-carboxy-4-methylthiazol-5(2H)-ylidene]ethyl phosphate => 2-(2-carboxy-4-methylthiazol-5-yl)ethyl phosphate (reversibility analysis by NMR); Bacillus subtilis [Hazra 2011]

Function:
- metabolism (TenI is involved in the thiamin thiazole biosynthesis. In Bacillus subtilis, the thiazole tautomer (R,Z)-2-(2-carboxy-4-methylthiazol-5(2H)-ylidene)ethyl phosphate is formed by an oxidative condensation of glycine, 1-deoxy-D-xylulose-5-phosphate, and cysteine); Bacillus subtilis [Hazra 2011]
- physiological function (TenI shows no thiamin phosphate synthase activity, but functionsas a thiazole tautomerase, substrates phosphate and histidine 122 act as the acid/base residues involved in catalysis, reaction mechanism, overview. TenI does not affect glycine oxidase, thiamin phosphate synthase, or ThiS-COSH formation); Bacillus subtilis [Hazra 2011]

pH optimum:
- 7.6 (assay at); Bacillus subtilis [Hazra 2011]

Crystal structure:
- enzyme TenI complexed with its reaction product cThz-P bound in the active site, hanging drop vapor diffusion method, liand-free TenI is grown from 1.65 to 1.75 M ammonium sulfate, 100 mM bicine, pH 8.7, 9.6, 2% PEG 400 w/v, and 8 mM L-cysteine, crystals are first dialyzed into 2.38 M sodium malonate, pH 7.0, to remove the sulfate ions by gradually increasing the sodium malonate concentration and decreasing the ammonium sulfate concentration, and soaked overnight in 2.38 M sodium malonate, 21.5 mM bicine, pH 9.0, 0.01% PEG400 w/v, 0.5 mM L-cysteine, 4% glycerol, and 11.5 mM cThz-P, X-ray diffraction structure determination and analysis; Bacillus subtilis [Hazra 2011]

Cloning:
- gene tenI, overexpression as His-tagged enzyme in Escherichia coli strain BL21(DE3); Bacillus subtilis [Hazra 2011]

Purification:
- recombinant His-tagged TenI from Escherichia coli strain BL21(DE3) by nickel affinity chromatography; Bacillus subtilis [Hazra 2011]

Names used:
- tenI; Bacillus subtilis [Hazra 2011]

References:
[Hazra 2011] Hazra, A.B.; Han, Y.; Chatterjee, A.; Zhang, Y.; Lai, R.Y.; Ealick, S.E.; Begley, T.P. A missing enzyme in thiamin thiazole biosynthesis: identification of TenI as a thiazole tautomerase (2011), J. Am. Chem. Soc., 133, 9311-9319.